Organism: Escherichia coli O8 (strain IAI1)

Sub-pathway: pyridoxine 5'-phosphate from D-erythrose 4-phosphate
Step 1 of 5: D-erythrose-4-phosphate dehydrogenase, gene epd (ECIAI1_3047), UniProt B7LYU4, EC 1.2.1.72
  D-erythrose 4-phosphate + NAD(+) + H2O = 4-phospho-D-erythronate + NADH + 2 H(+) [RHEA:12056]
  Location: Cytoplasm
  Function: Catalyzes the NAD-dependent conversion of D-erythrose 4-phosphate to 4-phosphoerythronate.
  Evidence for the pathway: by sequence model
Step 2 of 5: Erythronate-4-phosphate dehydrogenase, gene pdxB (ECIAI1_2397), UniProt B7M6K1, EC 1.1.1.290
  4-phospho-D-erythronate + NAD(+) = (R)-3-hydroxy-2-oxo-4-phosphooxybutanoate + NADH + H(+) [RHEA:18829]
  Location: Cytoplasm
  Evidence for the pathway: by sequence model
Step 3 of 5: Phosphoserine aminotransferase, gene serC (ECIAI1_0947), UniProt B7M835, EC 2.6.1.52
  O-phospho-L-serine + 2-oxoglutarate = 3-phosphooxypyruvate + L-glutamate [RHEA:14329]
  4-(phosphooxy)-L-threonine + 2-oxoglutarate = (R)-3-hydroxy-2-oxo-4-phosphooxybutanoate + L-glutamate [RHEA:16573]
  Cofactors: pyridoxal 5'-phosphate
  Location: Cytoplasm
  Function: Catalyzes the reversible conversion of 3-phosphohydroxypyruvate to phosphoserine and of 3-hydroxy-2-oxo-4-phosphonooxybutanoate to phosphohydroxythreonine.
  Evidence for the pathway: by sequence model
Step 4 of 5: 4-hydroxythreonine-4-phosphate dehydrogenase, gene pdxA (ECIAI1_0054), UniProt B7M0E9, EC 1.1.1.262
  4-(phosphooxy)-L-threonine + NAD(+) = 3-amino-2-oxopropyl phosphate + CO2 + NADH [RHEA:32275]
  Cofactors: Zn(2+), Mg(2+), Co(2+)
  Location: Cytoplasm
  Evidence for the pathway: by sequence model

Pathway: pyridoxine 5'-phosphate biosynthesis (cofactor biosynthesis) in Escherichia coli O8 (strain IAI1).
